A glycan

Properties
- Mass: 458.4
- Composition: (Glc)1 (LAra)1 (LRha)1

This glycan is (Glc)1 (LAra)1 (LRha)1.
KEGG glycan G08846

Cross-references
- CCSD
- GlyTouCan: G41277XQ
- JCGGDB: JCGG-STR014298
